EC 2.7.1.37: protein kinase (BRENDA)
Class: Transferases > Transferring phosphorus-containing groups > Phosphotransferases with an alcohol group as acceptor
transferred entry: protein kinase. Now divided into EC 2.7.11.1 (non-specific serine/threonine protein kinase), EC 2.7.11.8 (Fas-activated serine/threonine kinase), EC 2.7.11.9 (Goodpasture antigen-binding protein kinase), EC 2.7.11.10 (IkB kinase), EC 2.7.11.11 (cAMP-dependent protein kinase), EC 2.7.11.12 (cGMP-dependent protein kinase), EC 2.7.11.13 (protein kinase C), EC 2.7.11.21 (polo kinase), EC 2.7.11.22 (cyclin-dependent kinase), EC 2.7.11.24 (mitogen-activated protein kinase), EC 2.7.11.25 (mitogen-activated protein kinase kinase kinase), EC 2.7.11.30 (receptor protein serine/threonine kinase) and EC 2.7.12.1 (dual-specificity kinase).